Reaction: arachidonate:oxygen 8-oxidoreductase
KEGG reaction R07053

Equation
Arachidonate + Oxygen <=> 8(S)-HPETE

Compounds
- Oxygen (C00007, O2)
- Arachidonate (C00219, C20H32O2)
- 8(S)-HPETE (C14823, C20H32O4)

Substrate-product pairs
- Arachidonate / 8(S)-HPETE (RC00561)

Pathways
- Arachidonic acid metabolism (map00590)
- Metabolic pathways (map01100)

Enzymes
- (EC 1.13.11.-)

Orthologs
- arachidonate 15-lipoxygenase (second type) / 8-lipoxygenase (S-type) (ALOX15B, K08022): human ALOX15B

Cross-references
- RHEA: 38678
